A KEGG ortholog group

Reactions catalysed
  2 Flaviolin + 2 Reduced ferredoxin + 2 H+ + Oxygen <=> 3,3'-Biflaviolin + 2 Oxidized ferredoxin + 2 H2O (R08912)
  2 Flaviolin + 2 Reduced ferredoxin + 2 H+ + Oxygen <=> 3,8'-Biflaviolin + 2 Oxidized ferredoxin + 2 H2O (R08913)

Functional classification
  KEGG Orthology (KO) > Brite Hierarchies > Protein families: metabolism > Cytochrome P450
  Enzymes > 1. Oxidoreductases > 1.14  Acting on paired donors, with incorporation or reduction of molecular oxygen > 1.14.19  With oxidation of a pair of donors resulting in the reduction of O2 to two molecules of water > 1.14.19.69  this ortholog
  Cytochrome P450 > Cytochrome P450, bacteria type > CYP158 family

This ortholog is biflaviolin synthase.
KEGG ortholog K19628
Symbol: CYP158A1
EC: 1.14.19.69

Cross-references
  COG: COG2124

References
  Zhao B et al. Different binding modes of two flaviolin substrate molecules in cytochrome P450 158A1 (CYP158A1) compared to CYP158A2. Biochemistry 46:8725-33 (2007) doi:10.1021/bi7006959
